THO1 (SGD:S000000865)
Organism: Saccharomyces cerevisiae S288C
Type: Gene Ontology causal activity model

Annotated activities:
- THO1 has RNA binding [direct assay: PMID 16738307]
- THO1 has chromatin binding [direct assay: PMID 16738307]
- THO1 has double-stranded DNA binding [direct assay: PMID 16738307]
- THO1 has enzyme activator activity; primary input SUB2 [direct assay: PMID 41543169]
- THO1 acts in transcription elongation by RNA polymerase II [genetic interaction: PMID 9707445]
- THO1 acts in protein-RNA complex assembly [mutant phenotype: PMID 16738307]
- THO1 acts in poly(A)+ mRNA export from nucleus [genetic interaction: PMID 16738307]
- THO1 has protein-RNA adaptor activity; part of positive regulation of protein oligomerization; primary input SUB2 [direct assay: PMID 41543169]
Other statements:
- THO1 (located in nucleus) [high throughput direct assay: PMID 14562095]